Curated chemical-gene interactions, Comparative Toxicogenomics Database
Organism: Rattus norvegicus

The compound results in increased expression of protein:
- Th (PMID 7903186)

Compound: vindeburnol (MeSH C044616)
